Category: IL-1
Organism: Homo sapiens
Source: UniProt family, family

Members (11):
1. IL18, IL1A, IL1B, IL1F10, IL1RN, IL33, IL36A, IL36B, IL36G, IL36RN, IL37